Reaction: 2 L-alpha-Methyldopaquinone + 2 H2O = 2 alpha-methyl-L-dopa + O2
Not balanced or not checked.
Compounds:
- L-alpha-Methyldopaquinone (MNXM168090; sabiorkM:26805)
- H2O (WATER; mnx:WATER), H2O, charge 0, SMILES [H]O[H]
- alpha-methyl-L-dopa (MNXM729478; chebi:61058), C10H13NO4, charge 0, SMILES C[C@](N)(CC1=CC=C(O)C(O)=C1)C(=O)O
- O2 (MNXM735438; chebi:15379), O2, charge 0, SMILES O=O

The same reaction in each source database:
- SABIO-RK: O2 + 2 L-alpha-Methyldopa = 2 H2O + 2 L-alpha-Methyldopaquinone

Names: tyrosinase
EC numbers: 1.14.18.1 (tyrosinase)
Source identifiers: SABIO-RK 11657
MetaNetX MNXR130685
